Target: FAM118B
Organism: Homo sapiens
Identifier: Q9BPY3
Protein name: SIR2 antiphage-like protein 1

Regulation collected from pathway and interaction resources:
1. Binding partners, no direction known: FAM118A [HuRI, IntAct; PMID 25416956, 32296183]; RASGRP2 [HPRD, SPIKE; PMID 16169070, 17145710]

Intercellular roles and location: intracellular